Class: G protein-coupled receptor

Ligands:
1. Endogenous: 9-hydroxyoctadecadienoic acid (agonist, full agonist; pEC50 5.7; human; PMID 16236715)
2. NOX-6-7 (agonist; pEC50 7.3; human; Efficacy 53%; PMID 37770763)
3. ONC212 (agonist, selective; pEC50 6.4; human; PMID 31127149)
4. NOX-6-18 (antagonist; pIC50 7.8; human; PMID 37770763)

Rank order of potency: Protons (Human)

Target: GPR132
Family: Class A Orphans with emerging pharmacology
Genes: human GPR132; mouse Gpr132; rat Gpr132